MNXR96786: Cardiolipin synthase (n-C16:1)

Reaction: Cardiolipin (tetrahexadec-9-enoyl, n-C16:1) + glycerol = 2 Phosphatidylglycerol (dihexadec-9-enoyl, n-C16:1)
Mass and charge balanced.
Compounds:
- Cardiolipin (tetrahexadec-9-enoyl, n-C16:1) (MNXM736306; biggM:clpn161), C73H132O17P2, charge -2, SMILES CCCCCCC=CCCCCCCCC(=O)OCC(COP(=O)([O-])OCC(O)COP(=O)([O-])OCC(COC(=O)CCCCCCCC=CCCCCCC)OC(=O)CCCCCCCC=CCCCCCC)OC(=O)CCCCCCCC=CCCCCCC
- glycerol (MNXM89612; chebi:17754), C3H8O3, charge 0, SMILES OCC(O)CO
- Phosphatidylglycerol (dihexadec-9-enoyl, n-C16:1) (MNXM739991; biggM:pg161), C38H70O10P, charge -1, SMILES CCCCCCC=CCCCCCCCC(=O)OCC(COP(=O)([O-])OCC(O)CO)OC(=O)CCCCCCCC=CCCCCCC

The same reaction in each source database:
- BiGG CLPNS161 (Cardiolipin synthase (n-C16:1)): Glycerol + Cardiolipin (tetrahexadec-9-enoyl, n-C16:1) = 2 Phosphatidylglycerol (dihexadec-9-enoyl, n-C16:1)
- BiGG CLPNS161pp (Cardiolipin synthase (periplasmic, n-C16:1)): Cardiolipin (tetrahexadec-9-enoyl, n-C16:1) + Glycerol = 2 Phosphatidylglycerol (dihexadec-9-enoyl, n-C16:1)
